# DnaJ homolog subfamily C member 13
KEGG ortholog K09533
Symbol: DNAJC13

## Genes in model organisms
  Homo sapiens (human): DNAJC13
  Mus musculus (house mouse): Dnajc13
  Drosophila melanogaster (fruit fly): Rme-8
  Caenorhabditis elegans (nematode): rme-8
  Arabidopsis thaliana (thale cress): GRV2
  Rattus norvegicus (rat): Dnajc13
